Enzyme gene expression of polysaccharide biosynthesis in different organs of B
De Novo Transcriptome Sequencing Analysis Revealed the Expression Patterns of Genes in Different Organs and the Molecular Basis of Polysaccharide Synthesis in Bletilla striata. Wenkui Liu, et al. Genes (Basel). 2025 May;16(5). PMC12111575, F7

Enzyme gene expression of polysaccharide biosynthesis in different organs of B. striata. The black names represent intermediate products in the polysaccharide synthesis pathway, the red names represent key enzymes in the polysaccharide synthesis pathway. Leaf, root, and tuber represent corresponding samples, the numbers on the left represent corresponding enzyme gene IDs, and the blue to red colors represent gene expression levels from low to high

Automatic matches of the figure's words to Homo sapiens gene names (unchecked): GPI
